A human disease entry

## Genes
  CHM (CHM Rab escort protein)

This disease is Choroideremia.
KEGG disease H01116
Also called: Tapetochoroidal dystrophy
Category: Nervous system disease

Choroideremia (CHM) is an X-linked retinal dystrophy characterized by progressive degeneration of the choriocapillaris, retinal pigment epithelium and photoreceptors. CHM is caused by mutations in the CHM gene, which encodes a protein involved in vesicular trafficking.

## Classification
  Human diseases in ICD-11 classification > 09 Diseases of the visual system > Disorders of the eyeball posterior segment > Disorders of the choroid > 9B61  Choroidal dystrophy

## Cross-references
  ICD-11: 9B61
  MeSH: D015794
  OMIM: 303100

## References
  Coussa RG and Traboulsi EI. Choroideremia: a review of general findings and pathogenesis. Ophthalmic Genet 33:57-65 (2012) doi:10.3109/13816810.2011.620056
